Organism: Shewanella baltica (strain OS155 / ATCC BAA-1091)

Member: Phospho-N-acetylmuramoyl-pentapeptide-transferase, gene mraY (Sbal_0399), UniProt A3CZL8, EC 2.7.8.13
  UDP-N-acetyl-alpha-D-muramoyl-L-alanyl-gamma-D-glutamyl-meso-2,6-diaminopimeloyl-D-alanyl-D-alanine + di-trans,octa-cis-undecaprenyl phosphate = di-trans,octa-cis-undecaprenyl diphospho-N-acetyl-alpha-D-muramoyl-L-alanyl-D-glutamyl-meso-2,6-diaminopimeloyl-D-alanyl-D-alanine + UMP [RHEA:28386]
  Cofactors: Mg(2+)
  Location: Cell inner membrane; Multi-pass membrane protein
  Function: Catalyzes the initial step of the lipid cycle reactions in the biosynthesis of the cell wall peptidoglycan: transfers peptidoglycan precursor phospho-MurNAc-pentapeptide from UDP-MurNAc-pentapeptide onto the lipid carrier undecaprenyl phosphate, yielding undecaprenyl-pyrophosphoryl-MurNAc-pentapeptide, known as lipid I.
  Evidence for the pathway: by sequence model
Member: UDP-N-acetylglucosamine 1-carboxyvinyltransferase, gene murA (Sbal_3656), UniProt A3D8R8, EC 2.5.1.7
  phosphoenolpyruvate + UDP-N-acetyl-alpha-D-glucosamine = UDP-N-acetyl-3-O-(1-carboxyvinyl)-alpha-D-glucosamine + phosphate [RHEA:18681]
  Location: Cytoplasm
  Function: Cell wall formation. Adds enolpyruvyl to UDP-N-acetylglucosamine.
  Evidence for the pathway: by sequence model
Member: UDP-N-acetylmuramate--L-alanine ligase, gene murC (Sbal_0403), UniProt A3CZM2, EC 6.3.2.8
  UDP-N-acetyl-alpha-D-muramate + L-alanine + ATP = UDP-N-acetyl-alpha-D-muramoyl-L-alanine + ADP + phosphate + H(+) [RHEA:23372]
  Location: Cytoplasm
  Function: Cell wall formation.
  Evidence for the pathway: by sequence model
Member: UDP-N-acetylglucosamine--N-acetylmuramyl-(pentapeptide) pyrophosphoryl-undecaprenol N-acetylglucosamine transferase, gene murG (Sbal_0402), UniProt A3CZM1, EC 2.4.1.227
  di-trans,octa-cis-undecaprenyl diphospho-N-acetyl-alpha-D-muramoyl-L-alanyl-D-glutamyl-meso-2,6-diaminopimeloyl-D-alanyl-D-alanine + UDP-N-acetyl-alpha-D-glucosamine = di-trans,octa-cis-undecaprenyl diphospho-[N-acetyl-alpha-D-glucosaminyl-(1->4)]-N-acetyl-alpha-D-muramoyl-L-alanyl-D-glutamyl-meso-2,6-diaminopimeloyl-D-alanyl-D-alanine + UDP + H(+) [RHEA:31227]
  Location: Cell inner membrane; Peripheral membrane protein; Cytoplasmic side
  Evidence for the pathway: by sequence model
Member: Glutamate racemase, gene murI (Sbal_4177), UniProt A3DA79, EC 5.1.1.3
  L-glutamate = D-glutamate [RHEA:12813]
  Function: Provides the (R)-glutamate required for cell wall biosynthesis.
  Evidence for the pathway: by sequence model

Pathway: peptidoglycan biosynthesis (cell wall biogenesis) in Shewanella baltica (strain OS155 / ATCC BAA-1091).
